Pathway figure: Unveiling Monoterpene Biosynthesis in Taiwania cryptomerioides via Functional Characterization
Paper: Unveiling Monoterpene Biosynthesis in Taiwania cryptomerioides via Functional Characterization. Li-Ting Ma, et al. Plants (Basel). 2021 Nov;10(11):2404. PMC8625326, F6

Caption: Functionally characterized monoterpene biosynthetic pathway.
